Klrd1
Organism: Mus musculus
Protein name: Natural killer cells antigen CD94

Ligands in cell-cell communication lists:
1. B2m (Beta-2-microglobulin): listed by Cain 2020, LIANA mouse consensus, OmniPath ligrecextra, Skelly 2018; PMID 32196115, 18083576, 18448674
2. H2-T23 (H-2 class I histocompatibility antigen, D-37 alpha chain): listed by Baccin 2020, NicheNet v1, OmniPath ligrecextra; stimulation; membrane ligand; curators' verdict: correct; PMID 9886400, 16189514, 9815261, 18332182, 14734748, 9486650, 18083576, 18448674
3. H2-D1 (H-2 class I histocompatibility antigen, D-B alpha chain): listed by Baccin 2020, OmniPath ligrecextra; stimulation; membrane ligand; curators' verdict: correct; PMID 9405670, 8046333, 16189514, 18332182, 9295021, 18083576, 18448674
4. H2-M3: listed by LIANA mouse consensus, NicheNet v1
5. A7VMS6: listed by OmniPath ligrecextra; stimulation; PMID 9405670, 8046333, 16189514, 18332182, 9295021, 18083576, 18448674
6. H2-Q10 (H-2 class I histocompatibility antigen, Q10 alpha chain): listed by OmniPath ligrecextra; stimulation; PMID 9405670, 8046333, 16189514, 18332182, 9295021, 18083576, 18448674
7. H2-Q7 (H-2 class I histocompatibility antigen, Q7 alpha chain): listed by OmniPath ligrecextra; stimulation; PMID 9405670, 8046333, 16189514, 18332182, 9295021, 18083576, 18448674
8. Pik3cb (Phosphatidylinositol 4,5-bisphosphate 3-kinase catalytic subunit beta isoform): listed by NicheNet v1; predicted